Source: MetaCyc pathway diagram

Processes:
1. 2 H+ + choline + O2 + 2 a reduced ferredoxin [iron-sulfur] cluster => H2O + betaine aldehyde hydrate + 2 an oxidized ferredoxin [iron-sulfur] cluster
   catalysed by: chloroplastic choline monooxygenase
2. betaine aldehyde hydrate => H2O + betaine aldehyde
3. NAD+ + betaine aldehyde + H2O <=> NADH + 2 H+ + glycine betaine
   catalysed by: BetB; α-aminoadipic semialdehyde dehydrogenase; betaine aldehyde dehydrogenase; GbsA; betaine aldehyde / aminoaldehyde dehydrogenase [peroxisome]; BetB (needs or is activated by K+) (inhibited by D-glyceraldehyde, choline, trimethylacetaldehyde, N-dimethylethanolamine, N-monomethylethanolamine, acetaldehyde, p-chloromercuribenzoate, phenylacetaldehyde, tetramethylammonium, Hg2+, benzaldehyde, 3-methylbutanal, Zn2+, butyrylcholine); GbsA (needs or is activated by glycine betaine, NADP+, NAD+, pro, K+)

The pathway described above is: glycine betaine biosynthesis III (plants)

Identifier: PWY1F-353
